Text mining of the figure suggests these Homo sapiens genes: STAT3, ATG7, NLRP3
Text mining of the figure suggests these Mus musculus genes: Stat3, Atg7, Nlrp3

Caption: Predicted NAFLD alleviation model of muscle-derived IL-6. Muscle contraction promotes IL-6 production from muscle cells. The produced IL-6 is then secreted into the blood and it induces the phosphorylation of STAT3 in hepatocytes. Phosphorylated STAT3 translocates into the nucleus. Autophagosomes are formed due to the activity of autophagy-related genes, such as LC3 and Atg7, whose expression is regulated by phosphorylated STAT3 (Y705). Autophagy results in the breakdown of lipids in hepatocytes, leading to NAFLD alleviation. There is also a pathway in which IL-6 that is derived from myeloid cells reduces fibrosis in hepatocytes. This is the pathway by which IL-6 acts on macrophages to secrete exosomes, including miR-233. The miR-233 reduces the inflammasome activity of hepatocytes. Whether muscle-derived IL-6 has a similar effect is unclear. Thus, the muscle-derived IL-6 signaling pathway is important in the prevention of NAFLD, and leukocyte-derived IL-6 is important from a therapeutic point of view.
Paper: Anti-Inflammatory Effect of Muscle-Derived Interleukin-6 and Its Involvement in Lipid Metabolism. Hidetoshi Nara, et al. Int J Mol Sci. 2021 Sep;22(18):9889. PMC8471880, F2
Pathway figure: Anti-Inflammatory Effect of Muscle-Derived Interleukin-6 and Its Involvement in Lipid Metabolism
